perfluorohexanoic acid
Bos taurus, Comparative Toxicogenomics Database, MeSH C479228

Perfluorohexanoic acid binds to protein:
- ALB (PMID 38518100)
